# Elaidic acid
Organism: Homo sapiens

Receptors in cell-cell communication lists:
FFAR4 (Free fatty acid receptor 4): listed by MetaLinksDB; metabolite binding; score 900
SLC27A2 (Long-chain fatty acid transport protein 2): listed by MEBOCOST; metabolite transporter